MNXR189058: 3-Hydroxyacyl Coenzyme A Dehydrogenase

Reaction: NADH + 3alpha,7alpha,12alpha-trihydroxy-24-oxo-5beta-cholestan-26-oyl-CoA + H(+) = (24R,25R)-3alpha,7alpha,12alpha,24-tetrahydroxy-5beta-cholestan-26-oyl-CoA + NAD(+)
Mass and charge balanced.
Compounds:
- NADH (MNXM10; chebi:57945), C21H27N7O14P2, charge -2, SMILES NC(=O)C1=CN([C@@H]2O[C@H](COP(=O)([O-])OP(=O)([O-])OC[C@H]3O[C@@H](N4C=NC5=C4N=CN=C5N)[C@H](O)[C@@H]3O)[C@@H](O)[C@H]2O)C=CC1
- 3alpha,7alpha,12alpha-trihydroxy-24-oxo-5beta-cholestan-26-oyl-CoA (MNXM1104105; chebi:58507), C48H74N7O21P3S, charge -4, SMILES CC(C(=O)CC[C@@H](C)[C@H]1CC[C@H]2[C@@H]3[C@H](O)C[C@@H]4C[C@H](O)CC[C@]4(C)[C@H]3C[C@H](O)[C@]12C)C(=O)SCCNC(=O)CCNC(=O)[C@H](O)C(C)(C)COP(=O)([O-])OP(=O)([O-])OC[C@H]1O[C@@H](N2C=NC3=C2N=CN=C3N)[C@H](O)[C@@H]1OP(=O)([O-])[O-]
- H(+) (MNXM1; mnx:PROTON), H, charge 1, SMILES [H+]
- (24R,25R)-3alpha,7alpha,12alpha,24-tetrahydroxy-5beta-cholestan-26-oyl-CoA (MNXM1106013; chebi:59807), C48H76N7O21P3S, charge -4, SMILES C[C@H](CC[C@@H](O)[C@@H](C)C(=O)SCCNC(=O)CCNC(=O)[C@H](O)C(C)(C)COP(=O)([O-])OP(=O)([O-])OC[C@H]1O[C@@H](N2C=NC3=C2N=CN=C3N)[C@H](O)[C@@H]1OP(=O)([O-])[O-])[C@H]1CC[C@H]2[C@@H]3[C@H](O)C[C@@H]4C[C@H](O)CC[C@]4(C)[C@H]3C[C@H](O)[C@]12C
- NAD(+) (MNXM8; chebi:57540), C21H26N7O14P2, charge -1, SMILES NC(=O)C1=CC=C[N+]([C@@H]2O[C@H](COP(=O)([O-])OP(=O)([O-])OC[C@H]3O[C@@H](N4C=NC5=C4N=CN=C5N)[C@H](O)[C@@H]3O)[C@@H](O)[C@H]2O)=C1
EC numbers: 1.1.1; 1.1.1.-; 1.1.1.35 (3-hydroxyacyl-CoA dehydrogenase)

The same reaction in each source database:
- BiGG HMR_1651 (3-Hydroxyacyl Coenzyme A Dehydrogenase): H+ + Nicotinamide adenine dinucleotide - reduced + 3alpha,7alpha,12alpha-Trihydroxy-5beta-24-oxocholestanoyl-CoA = Nicotinamide adenine dinucleotide + 3alpha,7alpha,12alpha,24-Tetrahydroxy-5beta-cholestanoyl-CoA
- BiGG r0743 (Hydroxysteroid (17-beta) dehydrogenase 4 Bile acid biosynthesis): H+ + Nicotinamide adenine dinucleotide - reduced + 3alpha,7alpha,12alpha-Trihydroxy-5beta-24-oxocholestanoyl-CoA = Nicotinamide adenine dinucleotide + 3alpha,7alpha,12alpha,24-Tetrahydroxy-5beta-cholestanoyl-CoA
- KEGG R04812 ((24R,25R)-3alpha,7alpha,12alpha,24-tetrahydroxy-5beta-cholestanoyl-CoA:NAD+ oxidoreductase): (24R,25R)-3alpha,7alpha,12alpha,24-Tetrahydroxy-5beta-cholestanoyl-CoA + NAD+ <=> 3alpha,7alpha,12alpha-Trihydroxy-5beta-24-oxocholestanoyl-CoA + NADH + H+
- MetaCyc RXN-9799: (24R,25R)-3alpha,7alpha,12alpha,24-tetrahydroxy-5beta-cholestanoyl CoA + NAD+ => H+ + 3alpha,7alpha,12alpha-trihydroxy-24-oxo-5-beta-cholestanoyl CoA + NADH
- Rhea 47088: (24R,25R)-3alpha,7alpha,12alpha,24-tetrahydroxy-5beta-cholestan-26-oyl-CoA + NAD(+) = 3alpha,7alpha,12alpha-trihydroxy-24-oxo-5beta-cholestan-26-oyl-CoA + NADH + H(+)
- ModelSEED rxn03289 (3alpha,7alpha,12alpha,24-tetrahydroxy-5beta-cholestanoyl-CoA:NAD+ oxidoreductase; R04812): NAD + 3alpha,7alpha,12alpha,24-Tetrahydroxy-5beta-cholestanoyl-CoA = NADH + H+ + 3alpha,7alpha,12alpha-Trihydroxy-5beta-24-oxocholestanoyl-CoA
- ModelSEED rxn15495 (3alpha,7alpha,12alpha,24-tetrahydroxy-5beta-cholestanoyl-CoA:NAD+ oxidoreductase; R04812): NAD + (24R,25R)-3alpha,7alpha,12alpha,24-Tetrahydroxy-5beta-cholestan-26- oyl-CoA = NADH + H+ + 3alpha,7alpha,12alpha-Trihydroxy-5beta-24-oxocholestanoyl-CoA
- ModelSEED rxn25844 (RXN-9799.c): NAD + (24R)-hydroxy,(25R)-trihydroxycholestanoyl-CoA = NADH + H+ + 3alpha,7alpha,12alpha-Trihydroxy-5beta-24-oxocholestanoyl-CoA
- ModelSEED rxn25845 (RXN-9799.x): NAD + (24R)-hydroxy,(25R)-trihydroxycholestanoyl-CoA = NADH + H+ + 3alpha,7alpha,12alpha-Trihydroxy-5beta-24-oxocholestanoyl-CoA
